Pathway: S-adenosyl-L-methionine biosynthesis
Organism: Azoarcus olearius

Class: Amino-acid biosynthesis

Sub-pathway: S-adenosyl-L-methionine from L-methionine
Step 1 of 1: S-adenosylmethionine synthase, gene metK (azo0589), UniProt A1K301, EC 2.5.1.6
  L-methionine + ATP + H2O = S-adenosyl-L-methionine + phosphate + diphosphate [RHEA:21080]
  Cofactors: Mg(2+), K(+)
  Location: Cytoplasm
  Evidence for the pathway: by sequence model
